EC 1.14.13.208, benzoyl-CoA 2,3-dioxygenase (SABIO-RK enzyme)
Other names: benzoyl-CoA,NADPH:oxygen oxidoreductase (2,3-hydroxylating); benzoyl-CoA dioxygenase/reductase; BoxBA; BoxA/BoxB system
Class: Oxidoreductases > Acting on paired donors with incorporation of molecular oxygen > With NADH or NADPH as one donor, and incorporation of one atom of oxygen

Reactions measured:
- H+ + NADPH + O2 + Benzoyl-CoA <-> NADP+ + 2,3-Dihydro-2,3-dihydroxybenzoyl-CoA